Pathway: AMP biosynthesis via salvage pathway
Organism: Methylobacterium sp. (strain 4-46)

Class: Purine metabolism

Sub-pathway: AMP from adenine
Step 1 of 1: Adenine phosphoribosyltransferase, gene apt (M446_6008), UniProt B0UKF2, EC 2.4.2.7
  AMP + diphosphate = 5-phospho-alpha-D-ribose 1-diphosphate + adenine [RHEA:16609]
  Location: Cytoplasm
  Function: Catalyzes a salvage reaction resulting in the formation of AMP, that is energically less costly than de novo synthesis.
  Evidence for the pathway: by sequence model
